Schematic diagram of proposed heparanase 2 function in FGF signalling and motor neuron development
Heparanase 2, mutated in urofacial syndrome, mediates peripheral neural development in Xenopus. Neil A. Roberts, et al. Hum Mol Genet. 2014 Aug 15;23(16):4302-4314. PMC4103677, F8

Schematic diagram of proposed heparanase 2 function in FGF signalling and motor neuron development. (A) In normal development, heparanase 2 inhibits the activity of heparanase 1, both biochemically by sequestering HSPGs () and possibly transcriptionally (this study). This inhibition maintains normal levels of FGF signalling and downstream genes within the embryo, allowing correct motor neuron functional development. (B) Loss of heparanase 2 causes upregulation of FGF signalling (and subsequent deregulation of downstream pathway components), perturbing expression of genes required for motor neuron development.
